# inosine:oxygen 5'-oxidoreductase
KEGG reaction R05821

[Equation]
Inosine + Oxygen <=> 9-Riburonosylhypoxanthine + H2O

[Compounds]
* H2O (C00001, H2O)
* Oxygen (C00007, O2)
* Inosine (C00294, C10H12N4O5)
* 9-Riburonosylhypoxanthine (C11631, C10H10N4O6)

[Substrate-product pairs]
* Inosine / 9-Riburonosylhypoxanthine (RC00291)

[Enzymes]
* nucleoside oxidase (EC 1.1.3.28)

[Comment]
* two-step reaction (see R00055+R05822)

[Cross-references]
* RHEA: 28654
